2-deoxy-D-ribose 1-phosphate degradation in Mycobacterium marinum (strain ATCC BAA-535 / M)

Class: Carbohydrate degradation

Sub-pathway: D-glyceraldehyde 3-phosphate and acetaldehyde from 2-deoxy-alpha-D-ribose 1-phosphate
Step 2 of 2: Deoxyribose-phosphate aldolase, gene deoC (MMAR_0803), UniProt B2HQU3, EC 4.1.2.4
  2-deoxy-D-ribose 5-phosphate = D-glyceraldehyde 3-phosphate + acetaldehyde [RHEA:12821]
  Location: Cytoplasm
  Evidence for the pathway: by sequence model
